One subsystem of OptFlux repository model iAK692, a genome-scale metabolic model of an organism that the file does not name: 36 reactions and 51 genes.

reaction | equation | compartment | EC | gene rule | PMID
SP0363 | alpha-D-glucose-1-phosphate + dTTP + H+ -> dTDP-D-glucose + diphosphate | cytosol | 2.7.7.24 | SPLC1_S010390 | -
SP0364 | dTDP-D-glucose -> H2O + dTDP-4-dehydro-6-deoxy-D-glucose | cytosol | 4.2.1.46 | SPLC1_S430110 or SPLC1_S500660 | -
SP0365 | dTDP-4-dehydro-6-deoxy-D-glucose -> dTDP-4-dehydro-6-deoxy-L-mannose | cytosol | 5.1.3.13 | SPLC1_S010410 or SPLC1_S140050 | -
SP0366 | NADPH + dTDP-4-dehydro-6-deoxy-L-mannose + H+ -> NADP+ + dTDP-alpha-L-rhamnose | cytosol | 1.1.1.133 | SPLC1_S010400 | -
SP0381 | dTDP-4-dehydro-6-deoxy-D-glucose + L-glutamate -> dTDP-D-fucosamine + alpha-ketoglutarate | cytosol | 2.6.1.- | SPLC1_S051440 and SPLC1_S101340 | -
SP0382 | dTDP-D-fucosamine + acetyl-CoA -> dTDP-4-acetamido-4,6-dideoxy-D-galactose + coenzyme A + H+ | cytosol | 2.3.1.- | SPLC1_S208270 or SPLC1_S241030 or SPLC1_S250050 | -
SP0374 | 2 D-alanine + ATP <-> D-alanyl-D-alanine + phosphate + ADP + H+ | cytosol | 6.3.2.4 | SPLC1_S202810 | -
SP0375 | UDP-N-acetylmuramoyl-L-alanyl-D-gamma-glutamyl-meso-2,6-diaminopimelate + D-alanyl-D-alanine + ATP -> UDP-N-acetylmuramoyl-L-alanyl-D-glutamyl-meso-2,6-diaminopimelyl-D-alanyl-D-alanine + phosphate + ADP + 2 H+ | cytosol | 6.3.2.10 | SPLC1_S530950 | -
SP0376 | UDP-N-acetylmuramoyl-L-alanyl-D-glutamyl-meso-2,6-diaminopimelyl-D-alanyl-D-alanine + undecaprenyl-phosphate -> N-acetylmuramoyl-L-alanyl-D-glutamyl-meso-2,6-diaminopimelyl-D-alanyl-D-alanine-diphosphoundecaprenol + UMP | cytosol | 2.7.8.13 | SPLC1_S204530 | -
SP0377 | N-acetylmuramoyl-L-alanyl-D-glutamyl-meso-2,6-diaminopimelyl-D-alanyl-D-alanine-diphosphoundecaprenol + UDP-N-acetyl-D-glucosamine -> peptidoglycan + UDP + H+ | cytosol | 2.4.1.227 | SPLC1_S420250 | -
SP0383 | alpha-D-glucose-1-phosphate + UTP + H+ <-> UDP-D-glucose + diphosphate | cytosol | 2.7.7.9 | SPLC1_S208420 | -
SP0384 | UDP-D-glucose + H2O + 2 NAD+ -> UDP-D-glucuronate + 2 NADH + 3 H+ | cytosol | 1.1.1.22 | SPLC1_S430100 | -
SP0385 | fructose-6-phosphate + L-glutamine -> L-glutamate + D-glucosamine-6-phosphate | cytosol | 2.6.1.16 | SPLC1_S102850 | -
SP0386 | D-glucosamine-6-phosphate -> D-glucosamine 1-phosphate | cytosol | 5.4.2.10 | SPLC1_S241000 | -
SP0387 | D-glucosamine 1-phosphate + acetyl-CoA -> N-acetyl-glucosamine-1-phosphate + coenzyme A + H+ | cytosol | 2.3.1.157 | SPLC1_S260640 | -
SP0388 | N-acetyl-glucosamine-1-phosphate + UTP + H+ -> UDP-N-acetyl-D-glucosamine + diphosphate | cytosol | 2.7.7.23 | SPLC1_S260640 | -
SP0367 | UDP-N-acetyl-D-glucosamine + phosphoenolpyruvate -> UDP-GlcNAc-enolpyruvate + phosphate | cytosol | 2.5.1.7 | SPLC1_S530440 | -
SP0368 | NADPH + UDP-GlcNAc-enolpyruvate + H+ -> NADP+ + UDP-N-acetylmuramate | cytosol | 1.1.1.158 | SPLC1_S532130 | -
SP0370 | L-alanine + UDP-N-acetylmuramate + ATP -> UDP-N-acetylmuramoyl-L-alanine + phosphate + ADP + H+ | cytosol | 6.3.2.8 | SPLC1_S532120 | -
SP0372 | UDP-N-acetylmuramoyl-L-alanine + D-glutamate + ATP -> UDP-N-acetylmuramoyl-L-alanyl-D-glutamate + phosphate + ADP + H+ | cytosol | 6.3.2.9 | SPLC1_S220030 | -
SP0373 | UDP-N-acetylmuramoyl-L-alanyl-D-glutamate + meso-diaminopimelate + ATP -> UDP-N-acetylmuramoyl-L-alanyl-D-gamma-glutamyl-meso-2,6-diaminopimelate + phosphate + ADP + 2 H+ | cytosol | 6.3.2.13 | SPLC1_S500760 | -
SP0369 | NADH + UDP-GlcNAc-enolpyruvate + H+ -> NAD+ + UDP-N-acetylmuramate | cytosol | 1.1.1.158 | SPLC1_S532130 | -
SP0378 | UDP-N-acetyl-D-glucosamine <-> UDP-N-acetyl-D-mannosamine | cytosol | 5.1.3.14 | SPLC1_S209000 | -
SP0380 | UDP-N-acetyl-D-mannosamine + 2 NAD+ + H2O -> UDP-N-acetyl-beta-D-mannosaminouronate + 2 NADH + 3 H+ | cytosol | 1.1.1.- | SPLC1_S032080 or SPLC1_S060790 | -
SP0661 | UDP-N-acetyl-D-mannosamine + phosphoenolpyruvate + H2O -> N-acetylneuraminate + phosphate | cytosol | 2.5.1.56 | unknown gene | -
SP0662 | N-acetylneuraminate + CTP + H+ -> CMP-N-acetylneuraminate + diphosphate | cytosol | 2.7.7.43 | SPLC1_S371190 | -
SP0379 | UDP-N-acetyl-D-glucosamine + undecaprenyl-phosphate -> UMP + undecaprenyl-N-acetyl-alpha-D-glucosaminyl-pyrophosphate | cytosol | 2.4.1.- | SPLC1_S207910 or SPLC1_S208540 or SPLC1_S241020 or SPLC1_S542100 or SPLC1_S530260 or SPLC1_S032050 or SPLC1_S160190 or SPLC1_S171140 or SPLC1_S081380 or SPLC1_S081430 | -
SP0613 | UDP-N-acetyl-D-glucosamine <-> UDP-N-acetyl-D-galactosamine | cytosol | 5.1.3.7 | SPLC1_S371170 or SPLC1_S041090 or SPLC1_S030530 | -
SP0371 | L-glutamate <-> D-glutamate | cytosol | 5.1.1.3 | SPLC1_S102740 | -
SP0389 | alpha-D-mannose-1-phosphate + GDP + H+ -> GDP-D-mannose + phosphate | cytosol | 2.7.7.22 | SPLC1_S102160 | -
SP0391 | GDP-D-mannose -> H2O + GDP-4-dehydro-6-deoxy-D-mannose | cytosol | 4.2.1.47 | SPLC1_S032070 or SPLC1_S040290 | -
SP0392 | GDP-4-dehydro-6-deoxy-D-mannose + H+ + NADPH -> GDP-L-fucose + NADP+ | cytosol | 1.1.1.271 | unknown gene | -
SP0390 | alpha-D-mannose-1-phosphate + GTP + H+ -> GDP-D-mannose + diphosphate | cytosol | 2.7.7.13 | SPLC1_S171370 or SPLC1_S033300 | -
SP0394 | alpha-D-glucose-6-phosphate -> D-myo-inositol (3)-monophosphate | cytosol | 5.5.1.4 | SPLC1_S031840 | -
SP0393 | D-myo-inositol (3)-monophosphate + H2O -> myo-inositol + phosphate | cytosol | 3.1.3.25 | SPLC1_S080490 | -
SP0665 | undecaprenyl-diphosphate + H2O -> undecaprenyl-phosphate + phosphate + H+ | cytosol | 3.6.1.27 | SPLC1_S510970 | -

Subsystem: Cell Envelope Biosynthesis